Functional roles, each with the reactions it catalyses.

Omega-amino acid--pyruvate aminotransferase (EC 2.6.1.18)
  rxn00656: L-Alanine + 3-Oxopropanoate <=> Pyruvate + beta-Alanine
  rxn02925: L-Alanine + 3-Oxo-2-methylpropanoate <=> Pyruvate + L-3-Amino-isobutyrate
Gamma-glutamyl-aminobutyraldehyde dehydrogenase (EC 1.2.1.-)
  rxn05126: H2O + NAD + gamma-glutamyl-gamma-butyraldehyde => NADH + 2 H+ + gamma-Glutamyl-GABA
  rxn05127: H2O + NADP + gamma-glutamyl-gamma-butyraldehyde => NADPH + 2 H+ + gamma-Glutamyl-GABA
D-amino acid dehydrogenase small subunit (EC 1.4.99.1)
  rxn08291: H2O + FAD + D-Alanine <=> NH3 + Pyruvate + FADH2
Putrescine transport ATP-binding protein potG (TC 3.A.1.11.2)
  rxn05163: H2O [inside] + ATP [inside] + Putrescine [outside] => ADP [inside] + Phosphate [inside] + H+ [inside] + Putrescine [inside]
  rxn05175: H2O [inside] + ATP [inside] + Spermidine [outside] => ADP [inside] + Phosphate [inside] + H+ [inside] + Spermidine [inside]
Putrescine transport system permease protein potH (TC 3.A.1.11.2)
  rxn05163: H2O [inside] + ATP [inside] + Putrescine [outside] => ADP [inside] + Phosphate [inside] + H+ [inside] + Putrescine [inside]
  rxn05175: H2O [inside] + ATP [inside] + Spermidine [outside] => ADP [inside] + Phosphate [inside] + H+ [inside] + Spermidine [inside]

These steps belong to the SEED subsystem GABA and putrescine metabolism from cluters.
Class: Clustering-based subsystems > Putrescine/GABA utilization cluster-temporal,to add to SSs